Proposed mechanism/model for the rationale of treatment with a combination regimen of GCs and IFNA in HBV-infected cell
Glucocorticoid-induced S-Adenosylmethionine Enhances the Interferon Signaling Pathway by Restoring STAT1 Protein Methylation in Hepatitis B Virus-infected Cells. Yuntao Bing, et al. J Biol Chem. 2014 Nov 21;289(47):32639-32655. PMC4239617, F10

Proposed mechanism/model for the rationale of treatment with a combination regimen of GCs and IFN-α in HBV-infected cell. A, GR is stimulated by GCs and translocates to the nucleus. GCs induce MAT1A expression by enhancing the binding of GR to GREs in the MAT1A promoter, which induces the production of AdoMet (SAMe). GC-induced production of AdoMet, which enhances the antiviral effect of IFN-α. HBV infection leads to hypermethylation in the MAT1A promoter and disturbs GR binding to GRE in the MAT1A promoter. B, in HBV-infected cells not treated with IFN-α, HBV was able to compete with MAT1A for binding to GR at the GRE site. GCs activate HBV replication, which suppresses the expression of MAT1A and production of AdoMet. C, in HBV-infected cells treated with IFN-α, HBV replication was effectively suppressed by IFN-α, GCs induced an increase of AdoMet production through a positive feedback loop, which promoted expression of the ISGs and enhanced the antiviral effect of IFN-α by improving STAT1 methylation rather than phosphorylation.

Text mining of the figure suggests these Homo sapiens genes: GC, STAT1, MAT1A
